Kinase-independent inhibition of cyclophosphamide-induced pathways protects the ovarian reserve and prolongs fertility
Kinase-independent inhibition of cyclophosphamide-induced pathways protects the ovarian reserve and prolongs fertility. Giovanna Bellusci, et al. Cell Death Dis. 2019 Oct;10(10):726. PMC6765024, F8

Concomitant administration of GNF-2 and cyclophosphamide results in the inhibition of the AKT-FOXO3a signaling axis and DDR, thereby preventing cyclophosphamide-induced apoptosis of oocyte reserve. On the contrary, DPH enhanced the activation of the AKT-FOXO3a signaling axis and DDR response following cyclophosphamide injection. Oocyte reserve was positive for both p-AKT/p-FOXO3a and p-ATM/γH2AX; thus, the presence of the early marker of DDR was consistent with the activation of the AKT-FOXO3 pathway. This observation suggests that oocytes leave their follicular quiescence to initiate the DNA damage signaling pathway that leads to oocyte apoptosis

Possible Mus musculus genes, matched automatically to the figure's text: cy, Gnf2, Atm
